One subsystem of Escherichia_coli_MG1655_HMOs (BioModels MODEL2405300001), a genome-scale metabolic model of Escherichia coli: 9 reactions and 10 genes.
The model assigns no subsystems; reactions are grouped by the KEGG pathway of their KEGG reaction, so a group may be only a fragment of its pathway.

1. 5-aminopentanoate:2-oxoglutarate aminotransferase, EC 2.6.1.48
   5-Aminopentanoate + 2-Oxoglutarate ⇌ L-Glutamate + 5-Oxopentanoate  (cytosol)
   Genes: NP_417148.1
   Rhea 10212, 10213; KEGG R02274; MetaNetX MNXR95904

2. Glutarate-semialdehyde:NAD+ oxidoreductase, EC 1.2.1.20
   H2O + Nicotinamide adenine dinucleotide + 5-Oxopentanoate ⇌ Glutarate + 2 H+ + Nicotinamide adenine dinucleotide - reduced  (cytosol)
   Genes: NP_417147.1
   Rhea 12064, 12065; KEGG R02401; MetaNetX MNXR102248

3. Glutaryl-CoA synthetase, EC 6.2.1.6
   ATP + Coenzyme A + Glutarate → ADP + Glutaryl-CoA mitochondria + Phosphate  (cytosol)
   Genes: NP_415257.1
   Rhea 14169, 14170; KEGG R02402; MetaNetX MNXR100212

4. Lysine decarboxylase, EC 4.1.1.18
   H+ + L-Lysine → 1,5-Diaminopentane + CO2  (cytosol)
   Genes: NP_414728.1 or NP_418555.1
   Rhea 22352, 22353; KEGG R00462; MetaNetX MNXR101256

5. Acetyl-CoA C-acetyltransferase, EC 2.3.1.9
   2 Acetyl-CoA ⇌ Acetoacetyl-CoA + Coenzyme A  (cytosol)
   Genes: NP_416728.1 or NP_416844.1 or YP_026272.1
   Rhea 21036, 21037; KEGG R00238; MetaNetX MNXR95194

6. 3-hydroxyacyl-CoA dehydrogenase (acetoacetyl-CoA), EC 1.1.1.35
   Acetoacetyl-CoA + H+ + Nicotinamide adenine dinucleotide - reduced ⇌ (S)-3-Hydroxybutanoyl-CoA + Nicotinamide adenine dinucleotide  (cytosol)
   Genes: NP_416843.1 or NP_418288.1
   Rhea 30799, 30800; KEGG R01975; MetaNetX MNXR100541

7. 3-hydroxyacyl-CoA dehydratase (3-hydroxybutanoyl-CoA), EC 4.2.1.150, 4.2.1.17, 4.2.1.55
   (S)-3-Hydroxybutanoyl-CoA ⇌ Crotonoyl-CoA + H2O  (cytosol)
   Genes: NP_416843.1 or NP_418288.1
   Rhea 26558, 26559; KEGG R03026; MetaNetX MNXR97883

8. 3-hydroxyacyl-CoA dehydrogenase (acetoacetyl-CoA), EC 1.1.1.35
   (S)-3-Hydroxybutanoyl-CoA + Nicotinamide adenine dinucleotide → Acetoacetyl-CoA + H+ + Nicotinamide adenine dinucleotide - reduced  (cytosol)
   Genes: NP_416843.1 or NP_418288.1
   Rhea 30799, 30800; KEGG R01975; MetaNetX MNXR100541

9. 3-ketoacyl-CoA thiolase, EC 2.3.1.9
   Acetoacetyl-CoA + Coenzyme A → 2 Acetyl-CoA  (cytosol)
   Genes: NP_416844.1 or YP_026272.1
   Rhea 21036, 21037; KEGG R00238; MetaNetX MNXR95194

Genes: NP_416728.1, NP_416844.1, YP_026272.1, NP_417148.1, NP_416843.1, NP_418288.1, NP_415257.1, NP_414728.1, NP_418555.1, NP_417147.1

Subsystem: Lysine degradation